Curated lipid reactions of one Homo sapiens enzyme (SwissLipids):

- malonyl-CoA + eicosanoyl-CoA + H+ => CoA + 3-oxodocosanoyl-CoA + CO2 [RHEA:35328]
- octadecanoyl-CoA + H+ + malonyl-CoA => 3-oxoeicosanoyl-CoA + CoA + CO2 [RHEA:35320]
- docosanoyl-CoA + malonyl-CoA + H+ => 3-oxotetracosanoyl-CoA + CoA + CO2 [RHEA:36508]
- tetracosanoyl-CoA + malonyl-CoA + H+ => CoA + CO2 + 3-oxohexacosanoyl-CoA [RHEA:36516]
- malonyl-CoA + H+ + hexacosanoyl-CoA => CO2 + CoA + 3-oxooctacosanyol-CoA [RHEA:36520]
- malonyl-CoA + H+ + (11Z)-eicosenoyl-CoA => 3-oxo-(13Z)-docosenoyl-CoA + CoA + CO2 [RHEA:36528]
- malonyl-CoA + H+ + (13Z)-docosenoyl-CoA => CoA + CO2 + 3-oxo-(15Z)-tetracosenoyl-CoA [RHEA:36532]

This is ELOVL1 (Very long chain fatty acid elongase 1, Q9BW60), Homo sapiens.